# PUS7L
Organism: Homo sapiens
Identifier: Q9H0K6
Protein name: Pseudouridylate synthase PUS7L

Regulation collected from pathway and interaction resources:
1. AR (Androgen receptor) regulates transcription of PUS7L [HTRIdb; PMID 20610535]
2. Binding partners, no direction known: TRIM27 [HuRI, IntAct; PMID 25416956, 31515488, 32296183]

Intercellular roles and location: intracellular